MNXR167695: reaction in the MetaNetX namespace

Reaction: reduced [NADPH--hemoprotein reductase] (MNXM1090405) + 3-hydroxyoctadecanoate (MNXM36555) + O2 (MNXM735438) = oxidized [NADPH--hemoprotein reductase] (MNXM1090406) + 3,18-dihydroxyoctadecanoate (MNXM146915) + H2O (WATER)
Not balanced or not checked.
Compounds:
- reduced [NADPH--hemoprotein reductase] (MNXM1090405; rheaG:11964)
- 3-hydroxyoctadecanoate (MNXM36555; chebi:76614), C18H35O3, charge -1, SMILES CCCCCCCCCCCCCCCC(O)CC(=O)[O-]
- O2 (MNXM735438; chebi:15379), O2, charge 0, SMILES O=O
- oxidized [NADPH--hemoprotein reductase] (MNXM1090406; rheaG:11965)
- 3,18-dihydroxyoctadecanoate (MNXM146915; chebi:76615), C18H35O4, charge -1, SMILES O=C([O-])CC(O)CCCCCCCCCCCCCCCO
- H2O (WATER; mnx:WATER), H2O, charge 0, SMILES [H]O[H]

The same reaction in each source database:
- Rhea 39735: 3-hydroxyoctadecanoate + reduced [NADPH--hemoprotein reductase] + O2 = 3,18-dihydroxyoctadecanoate + oxidized [NADPH--hemoprotein reductase] + H2O + H(+)
